Olfr635 (MGI:MGI:3030469)
GO-CAM causal activity model. Organism: Mus musculus.

Annotated activities:
- Or51q1 acts causally upstream of or within G protein-coupled receptor signaling pathway [sequence alignment: PMID 14611657]
- Or51q1 acts causally upstream of or within sensory perception of smell [sequence alignment: PMID 14611657]
- Or51q1 has olfactory receptor activity [sequence alignment: PMID 14611657]
Other statements:
- Or51q1 (located in membrane) [sequence alignment: PMID 14611657]